bcr signaling pathway
Signed pathway graph from BioCarta. Organism: Homo sapiens.

- GTP activates or gives rise to (+) HRAS; GDP
- HRAS activates or gives rise to (+) RAF1; HRAS; GDP
- RAF1 activates or gives rise to (+) MAP2K1
- MAP2K1 activates or gives rise to (+) MAPK3
- MAPK3 activates or gives rise to (+) JUN; MAPK3
- PIP2 activates or gives rise to (+) IP3; DAG
- IP3 activates or gives rise to (+) Ca2+
- Ca2+ activates or gives rise to (+) CaM; Ca2+; PKC
- CaM activates or gives rise to (+) Calcineurin
- Calcineurin activates or gives rise to (+) NFATc
- NFATc activates or gives rise to (+) NFATc
- NFATc promotes (+) re-entry into mitotic cell cycle (process)
- B-cell antigen/BCR complex is a complex of B-cell antigen, BCR complex
- CSNK2A1 inhibits (-) JUN
- B-cell antigen/BCR/CD79A/CD79B/Btk/LYN/BLNK is a complex of BLNK, LYN, BTK, B-cell antigen/BCR complex
- B-cell antigen/BCR/CD79A/CD79B/Btk/LYN/BLNK activates or gives rise to (+) PLCG1; SHC/GRB2/SOS-1; SYK
- SYK activates or gives rise to (+) VAV1
- VAV1 activates or gives rise to (+) RAC1
- RAC1 activates or gives rise to (+) MAP3K1
- MAP3K1 activates or gives rise to (+) MAPK8; MAPK14
- MAPK14 activates or gives rise to (+) JUN
- MAPK8 activates or gives rise to (+) JUN
- SHC/GRB2/SOS-1 activates or gives rise to (+) GDP
- PLCG1 activates or gives rise to (+) DAG
- DAG activates or gives rise to (+) PKC
- PKC activates or gives rise to (+) ELK1
- ELK1 activates or gives rise to (+) FOS
- ELK1 promotes (+) re-entry into mitotic cell cycle (process)
- AP-1 is a complex of FOS, JUN
- AP-1 promotes (+) re-entry into mitotic cell cycle (process)

Genes (25): BCR, BLNK, BTK, CALM3, CD79A, CD79B, CSNK2A1, ELK1, FOS, GRB2, HRAS, JUN, LYN, MAP2K1, MAP3K1, MAPK14, MAPK3, MAPK8, NFATC1, PLCG1, PRRT2, RAC1, RAF1, SYK, VAV1